Events in order:
1. Molecular initiating event: Increase, Reactive oxygen species [cellular level]
2. Key event: Increase, Oxidative Stress [molecular level]
3. Key event: Increase, Protein oxidation [molecular level]
4. Key event: Decrease, Fatty acid beta-oxidation [cellular level]
5. Key event: Decrease, Adenosine triphosphate pool [cellular level]
6. Key event: Decrease, Cell growth [cellular level]
7. Adverse outcome: Decrease, Growth [individual level]

Causal links:
- Increase, Reactive oxygen species -> Increase, Oxidative Stress (adjacent)
- Increase, Oxidative Stress -> Increase, Protein oxidation (adjacent)
- Increase, Protein oxidation -> Decrease, Fatty acid beta-oxidation (adjacent)
- Decrease, Fatty acid beta-oxidation -> Decrease, Adenosine triphosphate pool (adjacent)
- Decrease, Adenosine triphosphate pool -> Decrease, Cell growth (adjacent)
- Decrease, Cell growth -> Decrease, Growth (adjacent)

Name: Excessive reactive oxygen species leading to growth inhibition via fatty acid oxidation and reduced cell growth
Adverse outcome pathway 600, AOP-Wiki. Short name: ROS leading to growth inhibition via fatty acid oxidation and reduced cell growth

Regulatory relevance (Decrease, Growth):
Growth is a regulatory relevant chronic toxicity endpoint for almost all organisms. Multiple OECD test guidelines have included growth either as a main endpoint of concern, or as an additional endpoint to be considered in the toxicity assessments. Relevant test guidelines include, but not only limited to:
-Test No. 201: Freshwater Alga and Cyanobacteria, Growth Inhibition Test
-Test No. 208: Terrestrial Plant Test: Seedling Emergence and Seedling Growth Test
-Test No. 211: Daphnia magna Reproduction Test
-Test No. 212: Fish, Short-term Toxicity Test on Embryo and Sac-Fry Stages
-Test No. 215: Fish, Juvenile Growth Test
-Test No. 221: Lemna sp. Growth Inhibition Test
-Test No. 228: Determination of Developmental Toxicity to Dipteran Dung Flies (Scathophaga stercoraria L. (Scathophagidae), Musca autumnalis De Geer (Muscidae))
-Test No. 241: The Larval Amphibian Growth and Development Assay (LAGDA)
-Test No. 407: Repeated Dose 28-day Oral Toxicity Study in Rodents
-Test No. 408: Repeated Dose 90-Day Oral Toxicity Study in Rodents
-Test No. 416: Two-Generation Reproduction Toxicity
-Test No. 422: Combined Repeated Dose Toxicity Study with the Reproduction/Developmental Toxicity Screening Test
-Test No. 443: Extended One-Generation Reproductive Toxicity Study
-Test No. 453: Combined Chronic Toxicity/Carcinogenicity Studies

Known modulating factors:
Modulating Factor (MF) | Influence or Outcome | KER(s) involved
| |